A drug

## Properties
- Formula: C21H21FN6O2
- Exact mass: 408.1710
- Mol weight: 408.43

## Efficacy
- Ferroportin inhibitor

## Targets
- SLC40A1 (FPN1, IREG1)

## Pathways of the targets
- Ferroptosis (hsa04216)
- Mineral absorption (hsa04978)

The drug described above: Vamifeport (USAN/INN)
KEGG drug D12289

## Classification
- Target-based classification of drugs > Transporters > Solute carrier family > SLC40 > SLC40A1 (FPN1, IREG1)

## Comment
- Treatment of diseases related to dysregulation in iron metabolism
- Chemical structure group: DG03215

## Cross-references
- CAS: 2095668-10-1
- PubChem: 497620702
- PDB-CCD: SZU[PDBj]
